Pathway: phospholipid metabolism
Organism: Dehalococcoides mccartyi (strain ATCC BAA-2266 / KCTC 15142 / 195) (Dehalococcoides ethenogenes (strain 195))

Class: Lipid metabolism

Member: Phosphate acyltransferase, gene plsX (DET0543), UniProt Q3Z912, EC 2.3.1.274
  a fatty acyl-[ACP] + phosphate = an acyl phosphate + holo-[ACP] [RHEA:42292]
  Location: Cytoplasm
  Function: Catalyzes the reversible formation of acyl-phosphate (acyl-PO(4)) from acyl-[acyl-carrier-protein] (acyl-ACP). This enzyme utilizes acyl-ACP as fatty acyl donor, but not acyl-CoA.
  Evidence for the pathway: by sequence model
Member: Glycerol-3-phosphate acyltransferase 1, gene plsY1 (DET0008), UniProt Q3ZAI6, EC 2.3.1.275
  an acyl phosphate + sn-glycerol 3-phosphate = a 1-acyl-sn-glycero-3-phosphate + phosphate [RHEA:34075]
  Location: Cell membrane; Multi-pass membrane protein
  Function: Catalyzes the transfer of an acyl group from acyl-phosphate (acyl-PO(4)) to glycerol-3-phosphate (G3P) to form lysophosphatidic acid (LPA). This enzyme utilizes acyl-phosphate as fatty acyl donor, but not acyl-CoA or acyl-ACP.
  Evidence for the pathway: by sequence model
Member: Glycerol-3-phosphate acyltransferase 2, gene plsY2 (DET0965), UniProt Q3Z7W1, EC 2.3.1.275
  an acyl phosphate + sn-glycerol 3-phosphate = a 1-acyl-sn-glycero-3-phosphate + phosphate [RHEA:34075]
  Location: Cell membrane; Multi-pass membrane protein
  Function: Catalyzes the transfer of an acyl group from acyl-phosphate (acyl-PO(4)) to glycerol-3-phosphate (G3P) to form lysophosphatidic acid (LPA). This enzyme utilizes acyl-phosphate as fatty acyl donor, but not acyl-CoA or acyl-ACP.
  Evidence for the pathway: by sequence model
Member: Glycerol-3-phosphate acyltransferase 3, gene plsY3 (DET1396), UniProt Q3Z6P4, EC 2.3.1.275
  an acyl phosphate + sn-glycerol 3-phosphate = a 1-acyl-sn-glycero-3-phosphate + phosphate [RHEA:34075]
  Location: Cell membrane; Multi-pass membrane protein
  Function: Catalyzes the transfer of an acyl group from acyl-phosphate (acyl-PO(4)) to glycerol-3-phosphate (G3P) to form lysophosphatidic acid (LPA). This enzyme utilizes acyl-phosphate as fatty acyl donor, but not acyl-CoA or acyl-ACP.
  Evidence for the pathway: by sequence model
Member: Glycerol-3-phosphate acyltransferase 4, gene plsY4 (DET1445), UniProt Q3Z6K1, EC 2.3.1.275
  an acyl phosphate + sn-glycerol 3-phosphate = a 1-acyl-sn-glycero-3-phosphate + phosphate [RHEA:34075]
  Location: Cell membrane; Multi-pass membrane protein
  Evidence for the pathway: by sequence model
Member: Glycerol-3-phosphate acyltransferase 5, gene plsY5 (DET1611), UniProt Q3Z643, EC 2.3.1.275
  an acyl phosphate + sn-glycerol 3-phosphate = a 1-acyl-sn-glycero-3-phosphate + phosphate [RHEA:34075]
  Location: Cell membrane; Multi-pass membrane protein
  Function: Catalyzes the transfer of an acyl group from acyl-phosphate (acyl-PO(4)) to glycerol-3-phosphate (G3P) to form lysophosphatidic acid (LPA). This enzyme utilizes acyl-phosphate as fatty acyl donor, but not acyl-CoA or acyl-ACP.
  Evidence for the pathway: by sequence model
